MYNN: innate immunity interactions
Curated in InnateDB. Organism: Homo sapiens.

- ISG15 interacts with MYNN (physical association). unspecified method, epithelial cell, cervical cancer cell line, PMID 16009940
- MYNN interacts with ELAVL1 (physical association; MYNN rna). anti bait coimmunoprecipitation, epithelial cell, cervical cancer cell line, PMID 19322201